Toluene degradation in Pseudomonas sp. (strain CF600)

Class: Xenobiotic degradation

Member: 2-hydroxymuconate tautomerase, gene dmpI, UniProt P49172, EC 5.3.2.6
  (2Z,4E)-2-hydroxyhexa-2,4-dienedioate = (3E)-2-oxohex-3-enedioate [RHEA:33431]
